Regulator: NR3C1/STAT5A
Type: complex
Organism: Homo sapiens
Identifier: SIGNOR-C84
Members: NR3C1, STAT5A

Targets:
- NR3C1/STAT5A (complex) up-regulates Adipogenesis (phenotype) (indirect). PMID 12540601